Reaction: acetyl-CoA + L-valyl group = N-terminal N(alpha)-acetyl-L-valine residue + CoA
Not balanced or not checked.

The same reaction in each source database:
- MetaCyc: acetyl-CoA + an N-terminal L-valyl-[protein] => an N-terminal Nalpha-acetyl-L-valyl-[protein] + coenzyme A + H+

Names: N-terminal amino-acid N(alpha)-acetyltransferase NatA
EC numbers: 2.3.1.255 (N-terminal amino-acid N(alpha)-acetyltransferase NatA)
Source identifiers: MetaCyc RXN-17859
MetaNetX MNXR121211
